Relations of Homo sapiens PHKA2 in HumanCyc, through Pathway Commons
Pathway Commons derived these pairs by rule from the database's reactions. Any PMIDs belong to those reactions, and may not test the pair.

PHKA2 catalyses a step that follows the step catalysed by DNM1; DNM1L; DNM2; DNM3; LHPP; LSG1; MTG1; NAXD [PMID 21994945]; NOCT [PMID 31147539]; NTPCR [PMID 17291528]; PPA1; PPA2; PRUNE1.
PHKA2 catalyses a step that precedes the step catalysed by GDPGP1 [PMID 21507950]; PGM1 [PMID 2533352]; PGM2 [PMID 2533352]; PGM2L1; UGP2 [PMID 8631325].
PHKA2 controls consumption of hydrogenphosphate.
PHKA2 controls production of alpha-D-glucose 1-phosphate(2-).